#; rapC-phrC

Organism: Bacillus subtilis 168
Source: DBTBS 4.1

Genes; Synonyms; Direction; Genome position; function, COG ID and conserved groups, where given
rapC; yclL; +; 428831..429979; COG1729S
phrC; +; 429963..430085
Operon evidence: transcriptional fusions; downstream gene is in the opposite direction
Reference: Carter HL 3rd, et al. (1990), Lazazzera BA, et al. (1999)
Comments: Northern blotting results in BSORF show various transcripts in this region.
Binding factor
Regulation; Location; Absolute position; Binding seq.(cis-element); Experimental evidence
CodY; Negative; ND; ND; ND
Lazazzera BA, et al. (1999): RG
ComA; Positive; -72:+7; 428727..428805; TTGCGTGCTCCCGAAAACAAAGATTGCGTGTTTTTCGGGTTGGGACGGCCTATAAACATGATAAAATATGACATAAACA
Lazazzera BA, et al. (1999): DP HM PE Bongiorni C, et al. (2005): GS
SigA; Promoter; -36:+4; 428763..428802; GGGTTGGGACGGCCTATAAACATGATAAAATATGACATAA
Lazazzera BA, et al. (1999): PE
SigH; Promoter; -40:+3; 429840..429882; TAGAGGATTTAGCCCTAGAAGTAGCAAAATATTACTATGAACA
Carter HL 3rd, et al. (1990): PE RO, in-vitro transcription Lazazzera BA, et al. (1999): RG DB
Terminator sequence; Absolute position; Position from stop codon; Free energy [kcal/mol]
Downstream of
ACAAGCCCCTTCTCATTAGCGAGAAGGGGTTTTTCTTTTCAAAA >>>>>>>>> <<<<<<<<<
phrC
